Implication of TMAO in inflammatory disorders
Trimethylamine-N-oxide: the microbial cue in immune-mediated disorders. Gauri Mirji, et al. Trends Endocrinol Metab. 2026 Mar 11;NA(NA). PMC13151962, F1

TMAO has been implicated in multiple chronic inflammatory conditions, including cardiovascular disease (CVD); metabolic disorders such as diabetes and obesity; neurological diseases such as Alzheimer’s disease (AD) and Parkinson’s disease (PD); chronic kidney disease (CKD); and cancers such as pancreatic ductal adenocarcinoma (PDAC), triple-negative breast cancer (TNBC), and colorectal cancer (CRC). TMAO increases the risk of CVD, CKD, AD/PD, diabetes, obesity, and CRC, while exhibiting disease-limiting effects in PDAC and TNBC. Mechanistically, TMAO influences vascular inflammation and foam cell formation in atherosclerosis and CVD. It modulates glucose tolerance and insulin sensitivity in diabetes and suppresses reverse cholesterol transport and bile acid synthesis in obesity. In CKD, TMAO activates the NLRP3 inflammasome, leading to renal inflammation. In AD/PD, it promotes neuroinflammation, amyloid-β aggregation, and plaque formation. In CRC, TMAO supports proliferation, angiogenesis, and disease progression. In PDAC, it polarizes tumor-associated macrophages (TAMs) to a proinflammatory phenotype via activation of type I interferon signaling, rendering PDAC responsive to anti-PD1 immunotherapy. In TNBC, TMAO exhibits antitumor effects by inducing tumor cell pyroptosis through the PERK pathway and enhancing tumor responsiveness to immunotherapy. PERK: protein kinase RNA-like endoplasmic reticulum kinase; NLRP3: NOD like receptor family pyrin domain containing 3
